MNXR192885: reaction in the MetaNetX namespace

Reaction: FADH2 + aminomalonyl-[L-seryl-carrier protein ClbE] + 3 H(+) = FAD + L-3-oxoalanyl-[L-seryl-carrier protein ClbE] + H2O
Mass and charge balanced.
Compounds:
- FADH2 (MNXM1105762; chebi:58307), C27H33N9O15P2, charge -2, SMILES CC1=CC2=C(C=C1C)N(C[C@H](O)[C@H](O)[C@H](O)COP(=O)([O-])OP(=O)([O-])OC[C@H]1O[C@@H](N3C=NC4=C3N=CN=C4N)[C@H](O)[C@@H]1O)C1=C(N2)C(=O)NC(=O)N1
- aminomalonyl-[L-seryl-carrier protein ClbE] (MNXM1562697; metacycM:Aminomalonyl-ClbE), C17H28N4O11PS*2, charge -1, SMILES [*]N[C@@H](COP(=O)([O-])OCC(C)(C)[C@@H](O)C(=O)NCCC(=O)NCCSC(=O)[C@@H]([NH3+])C(=O)[O-])C([*])=O
- H(+) (MNXM1; mnx:PROTON), H, charge 1, SMILES [H+]
- FAD (MNXM1364149; chebi:57692), C27H33N9O15P2, charge 0, SMILES CC1=CC2=C(C=C1C)N(C[C@H](O)[C@H](O)[C@H](O)COP(=O)(O)OP(=O)(O)OC[C@H]1O[C@@H](N3C=NC4=C3N=CN=C4N)[C@H](O)[C@@H]1O)C1=NC(=O)NC(=O)C1=N2
- L-3-oxoalanyl-[L-seryl-carrier protein ClbE] (MNXM1562940; metacycM:L-3-Oxoalanyl-ClbE), C17H29N4O10PS*2, charge 0, SMILES [*]N[C@@H](COP(=O)([O-])OCC(C)(C)[C@@H](O)C(=O)NCCC(=O)NCCSC(=O)[C@@H]([NH3+])C=O)C([*])=O
- H2O (WATER; mnx:WATER), H2O, charge 0, SMILES [H]O[H]

The same reaction in each source database:
- MetaCyc RXN-21124: L-3-oxoalanyl-[L-seryl-carrier protein ClbE] + H2O + FAD => aminomalonyl-[L-seryl-carrier protein ClbE] + FADH2
